Seed Coat’s Impact on Crop Performance in Pea (Pisum sativum L.)
The Seed Coat’s Impact on Crop Performance in Pea (Pisum sativum L.). Teagen D. Quilichini, et al. Plants (Basel). 2022 Aug;11(15):2056. PMC9370168, F2

Scheme of putative tannin biosynthesis pathway in Pisum sativum L. seed coat. Flavonoid pathway was adapted from several references [,,]. The gene ID was obtained using blastp against the pea reference genome sequence database (Pisum sativum L. version 1a) (https://urgi.versailles.inra.fr/Species/Pisum/Pea-Genome-project) (accessed on 15 June 2022). The threshold of 1 × 10−7 was used, and only the top hit gene with the best score is shown here. PAL, phenylalanine ammonia-lyase; C4H, cinnamic acid 4-hydroxylase; 4CL, 4-coumarate-CoA ligase; CHS/TT4, chalcone synthase; CHI/TT5, chalcone isomerase; F3H/TT6, flavonol 3-hydroxylase; F3′H/TT7, flavonol 3′-hydroxylase; FLS, flavonol synthase; DFR/TT3, dihydroflavonol reductase; ANS/LDOX/TT18, leucoanthocyanidin dioxygenase; ANR/BAN, anthocyanidin reductase; CE, condensing enzyme; LAC15/TT10, laccase 15; PAs, proanthocyanidins; TT2/8, transparent testa 2,8; TTG1, transparent testa glabra 1; EGL3, enhancer of glabra 3; EBG, early biosynthetic gene; LBG, late biosynthetic gene; MBW, MYB−bHLH−TTG1 complexes to regulate the expression of the LBGs.

Candidate Homo sapiens genes, from OCR of the figure and alias matching: LMO1, ODR4, PAM, LRIT1, SHCBP1, LYST
